One subsystem of iJO1366, a genome-scale metabolic model of Escherichia coli str. K-12 substr. MG1655: 23 reactions and 24 genes.

1. 3-deoxy-D-arabino-heptulosonate 7-phosphate synthetase, EC 2.5.1.54
   D-Erythrose 4-phosphate + H2O + Phosphoenolpyruvate => 2-Dehydro-3-deoxy-D-arabino-heptonate 7-phosphate + Phosphate  (cytosol)
   Genes: aroF [b2601] or aroG [b0754] or aroH [b1704]

2. 3-dehydroquinate synthase, EC 4.2.3.4
   2-Dehydro-3-deoxy-D-arabino-heptonate 7-phosphate => 3-Dehydroquinate + Phosphate  (cytosol)
   Genes: aroB [b3389]

3. 3-dehydroquinate dehydratase, irreversible, EC 4.2.1.10
   3-Dehydroquinate => 3-Dehydroshikimate + H2O  (cytosol)
   Genes: aroD [b1693]

4. Shikimate dehydrogenase, EC 1.1.1.25, 1.1.1.282
   3-Dehydroshikimate + H+ + NADPH <=> NADP+ + Shikimate  (cytosol)
   Genes: ydiB [b1692] or aroE [b3281]

5. Shikimate kinase, EC 2.7.1.71
   ATP + Shikimate => ADP + H+ + Shikimate 5-phosphate  (cytosol)
   Genes: aroK [b3390] or aroL [b0388]

6. 3-phosphoshikimate 1-carboxyvinyltransferase, EC 2.5.1.19
   Phosphoenolpyruvate + Shikimate 5-phosphate <=> 5-O-(1-Carboxyvinyl)-3-phosphoshikimate + Phosphate  (cytosol)
   Genes: aroA [b0908]

7. Chorismate synthase, EC 4.2.3.5
   5-O-(1-Carboxyvinyl)-3-phosphoshikimate => Chorismate + Phosphate  (cytosol)
   Genes: aroC [b2329]

8. Anthranilate synthase, EC 4.1.3.27
   Chorismate + L-Glutamine => Anthranilate + L-Glutamate + H+ + Pyruvate  (cytosol)
   Genes: trpD [b1263] and trpE [b1264]

9. Acetyl-CoA:anthranilate acetyltransferase
   Acetyl-CoA + Anthranilate => N-Acetylanthranilate + CoA  (cytosol)
   Genes: nhoA [b1463]

10. Anthranilate phosphoribosyltransferase, EC 2.4.2.18
   Anthranilate + 5-Phospho-alpha-D-ribose 1-diphosphate => Diphosphate + N-(5-Phospho-D-ribosyl)anthranilate  (cytosol)
   Genes: trpD [b1263]

11. Phosphoribosylanthranilate isomerase (irreversible), EC 5.3.1.24
   N-(5-Phospho-D-ribosyl)anthranilate => 1-(2-Carboxyphenylamino)-1-deoxy-D-ribulose 5-phosphate  (cytosol)
   Genes: trpC [b1262]

12. Indole-3-glycerol-phosphate synthase, EC 4.1.1.48
   1-(2-Carboxyphenylamino)-1-deoxy-D-ribulose 5-phosphate + H+ => C'-(3-Indolyl)-glycerol 3-phosphate + CO2 + H2O  (cytosol)
   Genes: trpC [b1262]

13. Tryptophan synthase (indoleglycerol phosphate), EC 4.2.1.20
   C'-(3-Indolyl)-glycerol 3-phosphate + L-Serine => Glyceraldehyde 3-phosphate + H2O + L-Tryptophan  (cytosol)
   Genes: trpA [b1260] and trpB [b1261]

14. Tryptophanase (L-tryptophan), EC 4.1.99.1
   H2O + L-Tryptophan <=> Indole + Ammonium + Pyruvate  (cytosol)
   Genes: tnaA [b3708]

15. Tryptophan synthase (indole), EC 4.2.1.122, 4.2.1.20
   Indole + L-Serine => H2O + L-Tryptophan  (cytosol)
   Genes: trpA [b1260] and trpB [b1261]

16. Tryptophan synthase (indoleglycerol phosphate), EC 4.1.2.8, 4.2.1.20
   C'-(3-Indolyl)-glycerol 3-phosphate => Glyceraldehyde 3-phosphate + Indole  (cytosol)
   Genes: trpA [b1260] and trpB [b1261]

17. Phenylalanine transaminase, EC 2.6.1.57, 2.6.1.5, 2.6.1.9, 2.6.1.1
   2-Oxoglutarate + L-Phenylalanine <=> L-Glutamate + Phenylpyruvate  (cytosol)
   Genes: tyrB [b4054] or aspC [b0928] or ilvE [b3770]

18. Tyrosine transaminase, EC 2.6.1.57, 2.6.1.5, 2.6.1.9, 2.6.1.1
   2-Oxoglutarate + L-Tyrosine <=> 3-(4-Hydroxyphenyl)pyruvate + L-Glutamate  (cytosol)
   Genes: tyrB [b4054] or aspC [b0928]

19. Chorismate mutase, EC 5.4.99.5
   Chorismate => Prephenate  (cytosol)
   Genes: pheA [b2599] or tyrA [b2600]

20. Prephenate dehydrogenase, EC 1.3.1.12
   NAD+ + Prephenate => 3-(4-Hydroxyphenyl)pyruvate + CO2 + NADH  (cytosol)
   Genes: tyrA [b2600]

21. Prephenate dehydratase, EC 4.2.1.91, 4.2.1.51
   H+ + Prephenate => CO2 + H2O + Phenylpyruvate  (cytosol)
   Genes: pheA [b2599]

22. Quinate dehydrogenase, EC 1.1.1.24, 1.1.1.282
   NAD+ + Quinate <=> 3-Dehydroquinate + 2 H+ + NADH  (cytosol)
   Genes: ydiB [b1692]

23. Phospho-L-tyrosine phosphatase (periplasmic)
   H2O + Phosphotyrosine => Phosphate + L-Tyrosine  (periplasm)
   Genes: aphA [b4055]

Subsystem: Tyrosine, Tryptophan, and Phenylalanine Metabolism